Regulated operon: yfjT
Species: Bacillus subtilis 168
Database: DBTBS 4.1

Genes
Genes Synonyms Direction Genome position Function COG ID
yfjT
+ 869273..869458

 

Operon evidence: Northern blotting
Reference: BSORF, Genbank 83967

Promoters

No Data

Terminator

Terminator sequence Absolute position Position from stop codon Free energy [kcal/mol] Downstream of
TAAAACCGCGTGCCCGCCGCGGTTTTTTTATTGGCAT
     >>>>>       <<<<<
869461..869477
3..19
-8.3
yfjT
